# 3-O-L-Lysyl-1-O-phosphatidylglycerol
KEGG compound C04482

## Properties
Formula: C14H25N2O11PR2

## Reactions
L-Lysyl-tRNA + Phosphatidylglycerol <=> tRNA(Lys) + 3-O-L-Lysyl-1-O-phosphatidylglycerol (R03771, EC 2.3.2.3)

## Comment
Generic compound in reaction hierarchy

## Cross-references
PubChem: 7101
ChEBI: 29039
